Organism: Homo sapiens

Regulation collected from pathway and interaction resources:
SIX1 (Homeobox protein SIX1) activates (majority of sources) or inhibits [this gene product] [HPRD, SPIKE; PMID 14628042, 14695375, 17035528]
NCOR1 (Nuclear receptor corepressor 1) activates [this gene product] [HPRD, SPIKE, Wang; PMID 14525983, 17145710]
Signalling regulators without a cited paper, each activates [this gene product]: TGFB1 [Wang]
CEBPA (CCAAT/enhancer-binding protein alpha) represses transcription of [this gene product] [ExTRI, NTNU.Curated; PMID 22902925]
E2F4 (Transcription factor E2F4) regulates transcription of [this gene product] [HTRIdb; PMID 17531812]
ESR1 (Estrogen receptor) induces transcription of [this gene product] [ExTRI, NTNU.Curated; PMID 19605405]
GATA1 (Erythroid transcription factor) represses transcription of [this gene product] [ExTRI, NTNU.Curated, TRRUST, DoRothEA confidence D; PMID 22902925]
HOXD13 (Homeobox protein Hox-D13) induces transcription of [this gene product] [Pavlidis2021; PMID 18407260]
SMAD4 (SMAD family member 4) represses transcription of [this gene product] [RegNetwork, TRED, TRRUST, DoRothEA confidence A; PMID 14525983]
hsa-miR-552-3p targets the mRNA of [this gene product] [miRTarBase; PMID 33867818]
Binding partners, no direction known: AHCYL1 [HuRI, IntAct; PMID 25416956, 32296183]; JUN [BioGRID, HINT, Lit-BM-17; PMID 16980615, 17182846, 25609649]; NAGK [HPRD, HuRI, SPIKE; PMID 16189514]; RNF14 [HuRI, IntAct; PMID 25416956, 32296183]; SIN3A [HPRD, SPIKE; PMID 14525983, 17145710]; SMAD3 [HPRD, SPIKE; PMID 14525983, 17145710]; SMAD4 [HPRD, IntAct, SPIKE; PMID 14525983, 35512704, 17145710]; UBE2I [HINT, HPRD, Lit-BM-17, SPIKE; PMID 11025202, 16189514, 16713569]

Intercellular roles and location: intracellular

Target: DACH1
Identifier: Q9UI36
Protein name: Dachshund homolog 1